Peptidoglycan biosynthesis in Streptomyces avermitilis (strain ATCC 31267 / DSM 46492 / JCM 5070 / NBRC 14893 / NCIMB 12804 / NRRL 8165 / MA-4680)

Class: Cell wall biogenesis

Member: D-alanine--D-alanine ligase, gene ddl (SAV_2679), UniProt Q82JS5, EC 6.3.2.4
  2 D-alanine + ATP = D-alanyl-D-alanine + ADP + phosphate + H(+) [RHEA:11224]
  Cofactors: Mg(2+), Mn(2+)
  Location: Cytoplasm
  Function: Cell wall formation.
  Evidence for the pathway: by sequence model
Member: Phospho-N-acetylmuramoyl-pentapeptide-transferase, gene mraY (SAV_6119), UniProt Q82AD9, EC 2.7.8.13
  UDP-N-acetyl-alpha-D-muramoyl-L-alanyl-gamma-D-glutamyl-meso-2,6-diaminopimeloyl-D-alanyl-D-alanine + di-trans,octa-cis-undecaprenyl phosphate = di-trans,octa-cis-undecaprenyl diphospho-N-acetyl-alpha-D-muramoyl-L-alanyl-D-glutamyl-meso-2,6-diaminopimeloyl-D-alanyl-D-alanine + UMP [RHEA:28386]
  Cofactors: Mg(2+)
  Location: Cell membrane; Multi-pass membrane protein
  Evidence for the pathway: by sequence model
Member: UDP-N-acetylenolpyruvoylglucosamine reductase, gene murB (SAV_4905), UniProt Q82DR4, EC 1.3.1.98
  UDP-N-acetyl-alpha-D-muramate + NADP(+) = UDP-N-acetyl-3-O-(1-carboxyvinyl)-alpha-D-glucosamine + NADPH + H(+) [RHEA:12248]
  Cofactors: FAD
  Location: Cytoplasm
  Function: Cell wall formation.
  Evidence for the pathway: by sequence model
Member: UDP-N-acetylmuramate--L-alanine ligase, gene murC (SAV_2205), UniProt Q82L07, EC 6.3.2.8
  UDP-N-acetyl-alpha-D-muramate + L-alanine + ATP = UDP-N-acetyl-alpha-D-muramoyl-L-alanine + ADP + phosphate + H(+) [RHEA:23372]
  Location: Cytoplasm
  Evidence for the pathway: by sequence model
Member: UDP-N-acetylmuramoylalanine--D-glutamate ligase, gene murD (SAV_6120), UniProt Q82AD8, EC 6.3.2.9
  UDP-N-acetyl-alpha-D-muramoyl-L-alanine + D-glutamate + ATP = UDP-N-acetyl-alpha-D-muramoyl-L-alanyl-D-glutamate + ADP + phosphate + H(+) [RHEA:16429]
  Location: Cytoplasm
  Function: Cell wall formation. Catalyzes the addition of glutamate to the nucleotide precursor UDP-N-acetylmuramoyl-L-alanine (UMA).
  Evidence for the pathway: by sequence model
Member: UDP-N-acetylmuramoyl-L-alanyl-D-glutamate--2,6-diaminopimelate ligase, gene murE (SAV_6117), UniProt Q82AE1, EC 6.3.2.13
  UDP-N-acetyl-alpha-D-muramoyl-L-alanyl-D-glutamate + meso-2,6-diaminopimelate + ATP = UDP-N-acetyl-alpha-D-muramoyl-L-alanyl-gamma-D-glutamyl-meso-2,6-diaminopimelate + ADP + phosphate + H(+) [RHEA:23676]
  Cofactors: Mg(2+)
  Location: Cytoplasm
  Function: Catalyzes the addition of meso-diaminopimelic acid to the nucleotide precursor UDP-N-acetylmuramoyl-L-alanyl-D-glutamate (UMAG) in the biosynthesis of bacterial cell-wall peptidoglycan.
  Evidence for the pathway: by sequence model
Member: UDP-N-acetylglucosamine--N-acetylmuramyl-(pentapeptide) pyrophosphoryl-undecaprenol N-acetylglucosamine transferase, gene murG (SAV_6122), UniProt Q820F6, EC 2.4.1.227
  di-trans,octa-cis-undecaprenyl diphospho-N-acetyl-alpha-D-muramoyl-L-alanyl-D-glutamyl-meso-2,6-diaminopimeloyl-D-alanyl-D-alanine + UDP-N-acetyl-alpha-D-glucosamine = di-trans,octa-cis-undecaprenyl diphospho-[N-acetyl-alpha-D-glucosaminyl-(1->4)]-N-acetyl-alpha-D-muramoyl-L-alanyl-D-glutamyl-meso-2,6-diaminopimeloyl-D-alanyl-D-alanine + UDP + H(+) [RHEA:31227]
  Location: Cell membrane; Peripheral membrane protein; Cytoplasmic side
  Evidence for the pathway: by sequence model
